enviPath rule 1-Hydroxylamino, 4-unsubstituted benzenoid + 1-Hydroxylamino, 2-unsubstituted benzenoid > 4-Aminophenol derivative + 1-Amino-2-hydroxybenzenoid: [#8]([H])-[#7:1]([H])-[c:5]1[c:6][c:7][c:4]([H])[c:8][c:9]1>>[#7:1]([H])([H])-[c:5]1[c:6][c:7][c:4](-[#8]([H]))[c:8][c:9]1

[#8]([H])-[#7:1]([H])-[c:5]1[c:6][c:7][c:4]([H])[c:8][c:9]1
[#7:1]([H])([H])-[c:5]1[c:6][c:7][c:4](-[#8]([H]))[c:8][c:9]1